Pathway figure: IDO1 and TDO contributing to the malignancy of gliomas
Paper: Both IDO1 and TDO contribute to the malignancy of gliomas via the Kyn–AhR–AQP4 signaling pathway. Lisha Du, et al. Signal Transduct Target Ther. 2020;5:10. PMC7033114, F8
Text mining of the figure suggests these Homo sapiens genes: MICE, IDO1, AHR, AQP4

Caption: Schematic representation of IDO1 and TDO contributing to the malignancy of gliomas.
